Pathway: L-homocysteine biosynthesis
Organism: Synechococcus sp. (strain CC9311)

Class: Amino-acid biosynthesis

Sub-pathway: L-homocysteine from S-adenosyl-L-homocysteine
Step 1 of 1: Adenosylhomocysteinase, gene ahcY (sync_0108), UniProt Q0IDX7, EC 3.13.2.1
  S-adenosyl-L-homocysteine + H2O = L-homocysteine + adenosine [RHEA:21708]
  Cofactors: NAD(+)
  Location: Cytoplasm
  Evidence for the pathway: by sequence model
